Transferred to 2.4.2.52
EC 2.7.8.25
Class: Transferases > Transferring phosphorus-containing groups > Transferases for other substituted phosphate groups

## Comment
* Transferred entry: triphosphoribosyl-dephospho-CoA synthase. Now EC 2.4.2.52, triphosphoribosyl-dephospho-CoA synthase

## History
* EC 2.7.8.25 created 2002, modified 2008, deleted 2013
